Organism: Homo sapiens

Ligands in cell-cell communication lists:
1. MUSK (Muscle, skeletal receptor tyrosine-protein kinase): listed by Cellinker (via LIANA)
2. NOTCH1 (Neurogenic locus notch homolog protein 1): listed by Baccin 2019 (via LIANA); most lists have ligand and receptor the other way round
3. NOTCH2 (Neurogenic locus notch homolog protein 2): listed by Baccin 2019 (via LIANA); most lists have ligand and receptor the other way round
4. NOTCH3 (Neurogenic locus notch homolog protein 3): listed by Baccin 2019 (via LIANA); most lists have ligand and receptor the other way round
5. TNFRSF8 (Tumor necrosis factor receptor superfamily member 8): listed by Cellinker (via LIANA)

Receptor: DLL1
Protein name: Delta-like protein 1